HMGCL (3-hydroxymethyl-3-methylglutaryl-CoA lyase)
Signalling relations curated in SPIKE. Organism: Homo sapiens.

- Interacts with: MS4A7 (IP) [PMID 16169070]